Pathway figure: Tradeoffs involving the salicylic acid pathway in rice
Paper: Regulating Tradeoffs to Improve Rice Production. Hiroshi Takatsuji. Front Plant Sci. 2017;8:171. PMC5298989, F1

Caption: Tradeoffs involving the salicylic acid pathway in rice. (A) Tradeoff between pathogen defense and abiotic stress tolerance mediated by protein tyrosine phosphatase. WRKY45 is phosphorylated and activated by OsMPK6 in response to chemical defense inducers. OsMPK6 is inactivated following tyrosine dephosphorylation by protein tyrosine phosphatase, which is mediated by ABA, in response to cold stress. This leads to hypo-phosphorylation and inactivation of WRKY45. (B) Tradeoff between pathogen defense and photosynthesis mediated by OsNPR1. OsNPR1 downregulates chloroplastic activity resulting in a decreased photosynthetic rate, while it upregulates the expression of defense genes. (C) Tradeoff between pathogen defense and submergence tolerance mediated by WRKY62. Following the activation of the salicylic acid pathway, WRKY45 and WRKY62 form heterodimers that activate DPF transcription. Upon submergence, only WRKY62 is produced, resulting in the formation of homodimers that repress DPF expression. Molecule X represents a presumptive transcription factor that binds to a hypoxia-responsive element in the promoter of hypoxia-responsive genes, possibly as a heterodimer with WRKY62.
